Aluminum Chloride (part 1 of 2)
Mus musculus, Comparative Toxicogenomics Database, MeSH D000077410

Aluminum Chloride results in increased expression of protein:
- Aif1, Ddx3x, Gfap, Gsdmd, Pycard (PMID 34614429)
- Il18, Il1b, Nlrp3, Txnip (PMID 30292833)
- Alox5, App (PMID 18482095)
- Bax, Casp8 (PMID 28623112)
- Hspa8, Stub1 (PMID 37541565)
- Irf8, Mmp9 (PMID 35156769)
- Casp1 (PMID 36354081)
- Igf1 (PMID 15202764)
- Mpo (PMID 31971835)

Aluminum Chloride results in increased expression of mRNA:
- Casp1, Gsdmd, Nlrp3, Pycard (PMID 34614429)
- Bbc3, Cyp19a1, Pcna (PMID 34958889)
- Il1b, Il6, Tnf (PMID 31971835)
- Irf8, Mmp9 (PMID 35156769)
- Alox5 (PMID 18482095)
- Fos (PMID 1903700)

Aluminum Chloride results in decreased expression of protein:
- Cldn1, Ocln, Sirt1, Tjp1 (PMID 34614429)
- Drd1, Drd2 (PMID 17984145)
- Bcl2 (PMID 28623112)
- Bglap (PMID 30292833)
- Chat (PMID 18482095)
- Prl (PMID 15202764)

Aluminum Chloride results in decreased expression of mRNA:
- Cldn1, Ocln, Sirt1, Tjp1 (PMID 35156769)
- Map1lc3b (PMID 34958889)

Aluminum Chloride results in increased activity of protein:
- Ache, Bche (PMID 34774662)
- Gpt (PMID 28623112)

Aluminum Chloride results in increased expression of protein modified form:
- App (PMID 18482095)
- Casp1 (PMID 30292833)

Aluminum Chloride results in increased secretion of protein:
- Il1b, Tnf (PMID 35156769)

Aluminum Chloride affects the expression of protein:
- Il2, Il6 (PMID 15202764)

Aluminum Chloride results in increased phosphorylation of protein:
- Mapt (PMID 37541565)
- Marcks (PMID 7806584)

Aluminum Chloride results in increased expression of:
- Ache (PMID 25940660)

Aluminum Chloride results in decreased activity of protein:
- Cat (PMID 28623112)

Aluminum Chloride affects the expression of mRNA:
- Map1lc3b (PMID 34958889)

Interactions in context:
- bisphenol A diglycidyl ether inhibits the reaction [Plant Extracts inhibits the reaction [Aluminum Chloride results in increased expression of ACHE]] (PMID 25940660)
- chrysin inhibits the reaction [Aluminum Chloride results in increased activity of ACHE protein] (PMID 34774662)
- Plant Extracts inhibits the reaction [Aluminum Chloride results in increased expression of ACHE] (PMID 25940660)
- Resveratrol inhibits the reaction [Aluminum Chloride results in increased expression of AIF1 protein] (PMID 34614429)
- caffeic acid inhibits the reaction [Aluminum Chloride results in increased expression of ALOX5 mRNA] (PMID 18482095)
- caffeic acid inhibits the reaction [Aluminum Chloride results in increased expression of ALOX5 protein] (PMID 18482095)
- Acetylcysteine inhibits the reaction [[Aluminum Chloride results in increased abundance of Aluminum] which results in decreased expression of ALPL mRNA] (PMID 34547296)
- [Aluminum Chloride results in increased abundance of Aluminum] which results in decreased expression of ALPL mRNA (PMID 34547296)
- astragalin inhibits the reaction [[Galactose co-treated with Aluminum Chloride] results in decreased expression of APP protein] (PMID 35537655)
- caffeic acid inhibits the reaction [Aluminum Chloride results in increased expression of APP protein] (PMID 18482095)
- caffeic acid inhibits the reaction [Aluminum Chloride results in increased expression of APP protein modified form] (PMID 18482095)
- Estradiol inhibits the reaction [[Galactose co-treated with Aluminum Chloride] results in decreased expression of APP protein] (PMID 35537655)
- [Galactose co-treated with Aluminum Chloride] results in decreased expression of APP protein (PMID 35537655)
- Acetylcysteine inhibits the reaction [[Aluminum Chloride results in increased abundance of Aluminum] which results in increased expression of BAX mRNA] (PMID 34547296)
- Acetylcysteine inhibits the reaction [[Aluminum Chloride results in increased abundance of Aluminum] which results in increased expression of BAX protein] (PMID 34547296)
- [Aluminum Chloride results in increased abundance of Aluminum] which results in increased expression of BAX mRNA (PMID 34547296)
- [Aluminum Chloride results in increased abundance of Aluminum] which results in increased expression of BAX protein (PMID 34547296)
- Chlorogenic Acid inhibits the reaction [Aluminum Chloride results in increased expression of BAX protein] (PMID 28623112)
- chrysin inhibits the reaction [Aluminum Chloride results in increased activity of BCHE protein] (PMID 34774662)
- Acetylcysteine inhibits the reaction [[Aluminum Chloride results in increased abundance of Aluminum] which results in decreased expression of BCL2 mRNA] (PMID 34547296)
- Acetylcysteine inhibits the reaction [[Aluminum Chloride results in increased abundance of Aluminum] which results in decreased expression of BCL2 protein] (PMID 34547296)
- [Aluminum Chloride results in increased abundance of Aluminum] which results in decreased expression of BCL2 mRNA (PMID 34547296)
- [Aluminum Chloride results in increased abundance of Aluminum] which results in decreased expression of BCL2 protein (PMID 34547296)
- Chlorogenic Acid inhibits the reaction [Aluminum Chloride results in decreased expression of BCL2 protein] (PMID 28623112)
- Acetylcysteine inhibits the reaction [[Aluminum Chloride results in increased abundance of Aluminum] which results in decreased expression of BGLAP mRNA] (PMID 34547296)
- Acetylcysteine inhibits the reaction [[Aluminum Chloride results in increased abundance of Aluminum] which results in decreased expression of BGLAP protein] (PMID 34547296)
- [Aluminum Chloride results in increased abundance of Aluminum] which results in decreased expression of BGLAP mRNA (PMID 34547296)
- [Aluminum Chloride results in increased abundance of Aluminum] which results in decreased expression of BGLAP protein (PMID 34547296)
- Nicotinamide Mononucleotide inhibits the reaction [Aluminum Chloride results in decreased expression of BGLAP protein] (PMID 30292833)
- Acetylcysteine inhibits the reaction [Aluminum Chloride results in increased expression of CASP1 mRNA] (PMID 36354081)
- Acetylcysteine inhibits the reaction [Aluminum Chloride results in increased expression of CASP1 protein] (PMID 36354081)
- Aluminum Chloride results in increased expression of and results in increased cleavage of CASP1 protein (PMID 34614429)
- N-(1,2,3,5,6,7-hexahydro-S-indacen-4-ylcarbamoyl)-4-(2-hydroxy-2-propanyl)-2-furansulfonamide inhibits the reaction [Aluminum Chloride results in increased expression of CASP1 protein] (PMID 36354081)
- Nicotinamide Mononucleotide inhibits the reaction [Aluminum Chloride results in increased expression of CASP1 protein modified form] (PMID 30292833)
- Resveratrol inhibits the reaction [Aluminum Chloride results in increased expression of and results in increased cleavage of CASP1 protein] (PMID 34614429)
- Resveratrol inhibits the reaction [Aluminum Chloride results in increased expression of CASP1 mRNA] (PMID 34614429)
- TXNIP protein promotes the reaction [Aluminum Chloride results in increased expression of CASP1 protein modified form] (PMID 30292833)
- [Aluminum Chloride results in increased abundance of Aluminum] which results in increased expression of CASP12 mRNA (PMID 29635646)
- Acetylcysteine inhibits the reaction [[Aluminum Chloride results in increased abundance of Aluminum] which results in increased cleavage of CASP3 protein] (PMID 34547296)
- Acetylcysteine inhibits the reaction [[Aluminum Chloride results in increased abundance of Aluminum] which results in increased expression of CASP3 mRNA] (PMID 34547296)
- [Aluminum Chloride results in increased abundance of Aluminum] which results in increased cleavage of CASP3 protein (PMID 34547296)
- [Aluminum Chloride results in increased abundance of Aluminum] which results in increased expression of CASP3 mRNA (PMID 34547296)
- Chlorogenic Acid inhibits the reaction [Aluminum Chloride results in increased expression of CASP8 protein] (PMID 28623112)
- Acetylcysteine inhibits the reaction [[Aluminum Chloride results in increased abundance of Aluminum] which results in decreased activity of CAT protein] (PMID 34547296)
- [Aluminum Chloride results in increased abundance of Aluminum] which results in decreased activity of CAT protein (PMID 34547296)
- astragalin inhibits the reaction [[Galactose co-treated with Aluminum Chloride] results in decreased expression of CAT protein] (PMID 35537655)
- Chlorogenic Acid inhibits the reaction [Aluminum Chloride results in decreased activity of CAT protein] (PMID 28623112)
- chrysin inhibits the reaction [Aluminum Chloride results in decreased activity of CAT protein] (PMID 34774662)
- Estradiol inhibits the reaction [[Galactose co-treated with Aluminum Chloride] results in decreased expression of CAT protein] (PMID 35537655)
- [Galactose co-treated with Aluminum Chloride] results in decreased expression of CAT protein (PMID 35537655)
- Aluminum Chloride promotes the reaction [Sodium Fluoride results in increased phosphorylation of CD3E protein] (PMID 2824607)
- Aluminum Chloride promotes the reaction [Sodium Fluoride results in increased phosphorylation of CD3G protein] (PMID 2824607)
- caffeic acid inhibits the reaction [Aluminum Chloride results in decreased expression of CHAT protein] (PMID 18482095)
- Resveratrol inhibits the reaction [Aluminum Chloride results in decreased expression of CLDN1 mRNA] (PMID 35156769)
- Resveratrol inhibits the reaction [Aluminum Chloride results in decreased expression of CLDN1 protein] (PMID 34614429, 35156769)
- Acetylcysteine inhibits the reaction [[Aluminum Chloride results in increased abundance of Aluminum] which results in decreased expression of COL1A1 mRNA] (PMID 34547296)
- [Aluminum Chloride results in increased abundance of Aluminum] which results in decreased expression of COL1A1 mRNA (PMID 34547296)
- Acetylcysteine inhibits the reaction [[Aluminum Chloride results in increased abundance of Aluminum] which results in increased expression of CYCS mRNA] (PMID 34547296)
- [Aluminum Chloride results in increased abundance of Aluminum] which results in increased expression of CYCS mRNA (PMID 34547296)
- Resveratrol inhibits the reaction [Aluminum Chloride results in increased expression of DDX3X protein] (PMID 34614429)
- [Aluminum Chloride results in increased abundance of Aluminum] which results in increased expression of GFAP protein (PMID 31363819)
- Resveratrol inhibits the reaction [Aluminum Chloride results in increased expression of GFAP protein] (PMID 34614429)
- Chlorogenic Acid inhibits the reaction [Aluminum Chloride results in increased activity of GPT protein] (PMID 28623112)
- Acetylcysteine inhibits the reaction [Aluminum Chloride results in increased expression of GSDMD mRNA] (PMID 36354081)
- Acetylcysteine inhibits the reaction [Aluminum Chloride results in increased expression of GSDMD protein] (PMID 36354081)
- N-(1,2,3,5,6,7-hexahydro-S-indacen-4-ylcarbamoyl)-4-(2-hydroxy-2-propanyl)-2-furansulfonamide inhibits the reaction [Aluminum Chloride results in increased expression of GSDMD protein] (PMID 36354081)
- Resveratrol inhibits the reaction [Aluminum Chloride results in increased expression of GSDMD mRNA] (PMID 34614429)
- Resveratrol inhibits the reaction [Aluminum Chloride results in increased expression of GSDMD protein] (PMID 34614429)
- astragalin inhibits the reaction [[Galactose co-treated with Aluminum Chloride] results in increased expression of HES1 protein] (PMID 35537655)
- Estradiol inhibits the reaction [[Galactose co-treated with Aluminum Chloride] results in increased expression of HES1 protein] (PMID 35537655)
- [Galactose co-treated with Aluminum Chloride] results in increased expression of HES1 protein (PMID 35537655)
- astragalin inhibits the reaction [[Galactose co-treated with Aluminum Chloride] results in decreased expression of IL10 protein] (PMID 35537655)
- Estradiol inhibits the reaction [[Galactose co-treated with Aluminum Chloride] results in decreased expression of IL10 protein] (PMID 35537655)
- [Galactose co-treated with Aluminum Chloride] results in decreased expression of IL10 protein (PMID 35537655)
- Nicotinamide Mononucleotide inhibits the reaction [Aluminum Chloride results in increased expression of IL18 protein] (PMID 30292833)
- Resveratrol inhibits the reaction [Aluminum Chloride results in increased expression of IL18 protein] (PMID 34614429, 35156769)
- TXNIP protein promotes the reaction [Aluminum Chloride results in increased expression of IL18 protein] (PMID 30292833)
- Acetylcysteine inhibits the reaction [Aluminum Chloride results in increased expression of IL1B mRNA] (PMID 36354081)
- Acetylcysteine inhibits the reaction [Aluminum Chloride results in increased expression of IL1B protein] (PMID 36354081)
- astragalin inhibits the reaction [[Galactose co-treated with Aluminum Chloride] results in increased expression of IL1B protein] (PMID 35537655)
- Estradiol inhibits the reaction [[Galactose co-treated with Aluminum Chloride] results in increased expression of IL1B protein] (PMID 35537655)
- [Galactose co-treated with Aluminum Chloride] results in increased expression of IL1B protein (PMID 35537655)
- N-(1,2,3,5,6,7-hexahydro-S-indacen-4-ylcarbamoyl)-4-(2-hydroxy-2-propanyl)-2-furansulfonamide inhibits the reaction [Aluminum Chloride results in increased expression of IL1B protein] (PMID 36354081)
- Nicotinamide Mononucleotide inhibits the reaction [Aluminum Chloride results in increased expression of IL1B protein] (PMID 30292833)
- Resveratrol inhibits the reaction [Aluminum Chloride results in increased expression of IL1B protein] (PMID 34614429, 35156769)
- Resveratrol inhibits the reaction [Aluminum Chloride results in increased secretion of IL1B protein] (PMID 35156769)
- TXNIP protein promotes the reaction [Aluminum Chloride results in increased expression of IL1B protein] (PMID 30292833)
- astragalin inhibits the reaction [[Galactose co-treated with Aluminum Chloride] results in increased expression of IL6 protein] (PMID 35537655)
- Estradiol inhibits the reaction [[Galactose co-treated with Aluminum Chloride] results in increased expression of IL6 protein] (PMID 35537655)
- [Galactose co-treated with Aluminum Chloride] results in increased expression of IL6 protein (PMID 35537655)
- Resveratrol inhibits the reaction [Aluminum Chloride results in increased expression of IRF1 protein] (PMID 35156769)
- Resveratrol inhibits the reaction [Aluminum Chloride results in increased expression of IRF8 mRNA] (PMID 35156769)
- Acetylcysteine inhibits the reaction [[Aluminum Chloride results in increased abundance of Aluminum] which results in increased expression of MAP1LC3B mRNA] (PMID 34547296)
- Acetylcysteine inhibits the reaction [[Aluminum Chloride results in increased abundance of Aluminum] which results in increased lipidation of MAP1LC3B protein] (PMID 34547296)
- [Aluminum Chloride results in increased abundance of Aluminum] which results in increased expression of MAP1LC3B mRNA (PMID 34547296)
- [Aluminum Chloride results in increased abundance of Aluminum] which results in increased lipidation of MAP1LC3B protein (PMID 34547296)
- STUB1 protein inhibits the reaction [Aluminum Chloride results in increased phosphorylation of MAPT protein] (PMID 37541565)
- Resveratrol inhibits the reaction [Aluminum Chloride results in increased expression of MMP9 mRNA] (PMID 35156769)
- Resveratrol inhibits the reaction [Aluminum Chloride results in increased expression of MMP9 protein] (PMID 35156769)
- Acetylcysteine inhibits the reaction [Aluminum Chloride results in increased expression of NLRP3 mRNA] (PMID 36354081)
- Acetylcysteine inhibits the reaction [Aluminum Chloride results in increased expression of NLRP3 protein] (PMID 36354081)
- N-(1,2,3,5,6,7-hexahydro-S-indacen-4-ylcarbamoyl)-4-(2-hydroxy-2-propanyl)-2-furansulfonamide inhibits the reaction [Aluminum Chloride results in increased expression of NLRP3 protein] (PMID 36354081)
- Nicotinamide Mononucleotide inhibits the reaction [Aluminum Chloride results in increased expression of NLRP3 protein] (PMID 30292833)
- Resveratrol inhibits the reaction [Aluminum Chloride results in increased expression of NLRP3 mRNA] (PMID 34614429)
- Resveratrol inhibits the reaction [Aluminum Chloride results in increased expression of NLRP3 protein] (PMID 34614429)
- TXNIP protein promotes the reaction [Aluminum Chloride results in increased expression of NLRP3 protein] (PMID 30292833)
- astragalin inhibits the reaction [[Galactose co-treated with Aluminum Chloride] results in increased expression of NOTCH1 protein] (PMID 35537655)
- Estradiol inhibits the reaction [[Galactose co-treated with Aluminum Chloride] results in increased expression of NOTCH1 protein] (PMID 35537655)
- [Galactose co-treated with Aluminum Chloride] results in increased expression of NOTCH1 protein (PMID 35537655)
- Resveratrol inhibits the reaction [Aluminum Chloride results in decreased expression of OCLN mRNA] (PMID 35156769)
- Resveratrol inhibits the reaction [Aluminum Chloride results in decreased expression of OCLN protein] (PMID 34614429, 35156769)
- [Aluminum Chloride results in increased abundance of Aluminum] which results in decreased expression of PCNA mRNA (PMID 29635646)
- Acetylcholine inhibits the reaction [[Aluminum Chloride results in increased abundance of Aluminum] which results in increased expression of PINK1 protein] (PMID 34547296)
- Acetylcysteine inhibits the reaction [[Aluminum Chloride results in increased abundance of Aluminum] which results in increased expression of PINK1 mRNA] (PMID 34547296)
- [Aluminum Chloride results in increased abundance of Aluminum] which results in increased expression of PINK1 mRNA (PMID 34547296)
- [Aluminum Chloride results in increased abundance of Aluminum] which results in increased expression of PINK1 protein (PMID 34547296)
- Acetylcholine inhibits the reaction [[Aluminum Chloride results in increased abundance of Aluminum] which results in increased expression of PRKN protein] (PMID 34547296)
- Acetylcysteine inhibits the reaction [[Aluminum Chloride results in increased abundance of Aluminum] which results in increased expression of PRKN mRNA] (PMID 34547296)
- [Aluminum Chloride results in increased abundance of Aluminum] which results in increased expression of PRKN mRNA (PMID 34547296)
- [Aluminum Chloride results in increased abundance of Aluminum] which results in increased expression of PRKN protein (PMID 34547296)
- Resveratrol inhibits the reaction [Aluminum Chloride results in increased expression of PYCARD mRNA] (PMID 34614429)
- Resveratrol inhibits the reaction [Aluminum Chloride results in increased expression of PYCARD protein] (PMID 34614429)
- astragalin inhibits the reaction [[Galactose co-treated with Aluminum Chloride] results in increased expression of RBPJ protein] (PMID 35537655)
- Estradiol inhibits the reaction [[Galactose co-treated with Aluminum Chloride] results in increased expression of RBPJ protein] (PMID 35537655)
- [Galactose co-treated with Aluminum Chloride] results in increased expression of RBPJ protein (PMID 35537655)
- astragalin inhibits the reaction [[Galactose co-treated with Aluminum Chloride] results in increased expression of and results in increased phosphorylation of RELA protein] (PMID 35537655)
- Estradiol inhibits the reaction [[Galactose co-treated with Aluminum Chloride] results in increased expression of and results in increased phosphorylation of RELA protein] (PMID 35537655)
- [Galactose co-treated with Aluminum Chloride] results in increased expression of and results in increased phosphorylation of RELA protein (PMID 35537655)
- [Sodium Fluoride co-treated with Aluminum Chloride] results in increased expression of RUNX2 mRNA (PMID 21560300)
- Resveratrol inhibits the reaction [Aluminum Chloride results in decreased expression of SIRT1 mRNA] (PMID 35156769)
- Resveratrol inhibits the reaction [Aluminum Chloride results in decreased expression of SIRT1 protein] (PMID 34614429, 35156769)
- [Sodium Fluoride co-treated with Aluminum Chloride] results in increased expression of SP7 mRNA (PMID 21560300)
- Acetylcholine inhibits the reaction [[Aluminum Chloride results in increased abundance of Aluminum] which results in decreased expression of SQSTM1 protein] (PMID 34547296)
- Acetylcysteine inhibits the reaction [[Aluminum Chloride results in increased abundance of Aluminum] which results in decreased expression of SQSTM1 mRNA] (PMID 34547296)
- [Aluminum Chloride results in increased abundance of Aluminum] which results in decreased expression of SQSTM1 mRNA (PMID 34547296)
- [Aluminum Chloride results in increased abundance of Aluminum] which results in decreased expression of SQSTM1 protein (PMID 34547296)
- Resveratrol inhibits the reaction [Aluminum Chloride results in decreased expression of TJP1 mRNA] (PMID 35156769)
- Resveratrol inhibits the reaction [Aluminum Chloride results in decreased expression of TJP1 protein] (PMID 34614429, 35156769)
- astragalin inhibits the reaction [[Galactose co-treated with Aluminum Chloride] results in increased expression of TNF protein] (PMID 35537655)
- Estradiol inhibits the reaction [[Galactose co-treated with Aluminum Chloride] results in increased expression of TNF protein] (PMID 35537655)
- [Galactose co-treated with Aluminum Chloride] results in increased expression of TNF protein (PMID 35537655)
- Resveratrol inhibits the reaction [Aluminum Chloride results in increased secretion of TNF protein] (PMID 35156769)
- [Aluminum Chloride results in increased abundance of Aluminum] which results in decreased expression of TUBB3 protein (PMID 31363819)
- Nicotinamide Mononucleotide inhibits the reaction [Aluminum Chloride results in increased expression of TXNIP protein] (PMID 30292833)
